Enhanced protein degradation by branched ubiquitin chains

Organism: Plasmodium falciparum 3D7
Source: Malaria Parasite Metabolic Pathways (MPMP)

Proteins in the map:
- Apc 10: PF3D7_1217600 (anaphase-promoting complex subunit 10, putative)
- Apc 11: PF3D7_0624500 (anaphase-promoting complex subunit 11, putative)
- Apc 3: PF3D7_0501700 (anaphase-promoting complex subunit 3, putative)
- CDC20: PF3D7_1026400 (cell division cycle protein 20 homolog, putative)
- Ube2C (EC 6.3.2.19): PF3D7_0527100 (ubiquitin-conjugating enzyme E2 13)
- Ube2S (EC 2.3.2.23): PF3D7_1356300 (ubiquitin-conjugating enzyme E2, putative)
- Ubiquitin: PF3D7_0505800 (small ubiquitin-related modifier)
- ubiquitin: PF3D7_1113400 (ubiquitin domain-containing protein DSK2, putative)

Category: Biochemistry > Post-translational - Ubiquitin-dependent processes
